# EIF4A3
Organism: Homo sapiens
Identifier: P38919
Protein name: Eukaryotic initiation factor 4A-III

Regulation collected from pathway and interaction resources:
1. CDK1 (Cyclin-dependent kinase 1) acts on EIF4A3 [PhosphoSite, REACH, Sparser; PMID 30784594, 33008628]
2. CDK2 (Cyclin-dependent kinase 2) acts on EIF4A3 [HPRD, PhosphoSite, REACH, Sparser, iPTMnet, phosphoELM; PMID 33008628]
3. Signalling regulators without a cited paper, each activates EIF4A3: BMPR1B, BTK, CLK2, DYRK4, FGR, PAK1, PDPK1, PRKAA2, PRKCD, PRKCI, STK17A, STK38 [Wang]; CDK4, CDK5, CDKL5, PRKCA, WEE1 [PhosphoNetworks, Wang]
4. Phosphorylation at Thr163 by CDK1 [PhosphoSite, REACH, Sparser; PMID 33008628]; CDK2 [HPRD, PhosphoSite, REACH, Sparser, phosphoELM; PMID 33008628]
5. Binding partners, no direction known: ALYREF [HINT, SPIKE; PMID 14730019, 23084401, 37020021, 17145710]; CASC3 [DIP, HINT, HPRD, HuRI, IntAct, Lit-BM-17, SPIKE; PMID 16170325, 18066079, 19478851, 14973490, 16209946, 16601204, 16797590, 16923391, 16931718, 19033377, 19410547, 20479275, 22522823, 23084401, 28502770, 29301961, 30728453, 33961781, 35271311, 35705093, 32296183, 22961380, 17145710]; CCDC174 [HINT, HPRD, HuRI, IntAct, SPIKE; PMID 35271311, 16189514, 32296183]; CWC22 [BioGRID, DIP, HINT, IntAct, Lit-BM-17; PMID 24218557, 23236153, 22961380, 23084401, 28076346, 28502770, 29301961, 29997244, 30705154, 30728453, 32329775, 33007253, 35705093, 36867703, 22365833]; HNRNPA1 [HINT, SPIKE; PMID 14730019, 23084401, 23085716, 17145710]; MAGOH [HINT, HPRD, IntAct, Lit-BM-17, SPIKE; PMID 14730019, 16209946, 16601204, 16923391, 16931718, 19033377, 19410547, 19478851, 20479275, 23084401, 33007253, 35705093, 36867703, 37020021, 22961380, 17145710]; NOM1 [HINT, IntAct; PMID 21576267, 35271311]; PDCD4 [HuRI, IntAct; PMID 25416956, 32296183]; POLDIP3 [HINT, InnateDB; PMID 18423201, 23084401]; RBM8A [HINT, HPRD, IntAct, Lit-BM-17, SPIKE; PMID 14730019, 16209946, 16601204, 16923391, 16931718, 19033377, 19410547, 19417104, 19478851, 20479275, 23084401, 23085716, 28502770, 29301961, 30705154, 35271311, 36867703, 37020021, 20371770, 22961380, 17145710]; SMG1 [HINT, InnateDB; PMID 16452507, 19417104, 20371770]; UPF1 [HINT, HPRD; PMID 18066079, 35271311, 18423202]; UPF3B [HINT, IntAct, SPIKE; PMID 15361857, 16209946, 16601204, 19410547, 19478851, 20479275, 22961380, 23084401, 17145710]; YWHAG [DOMINO, SPIKE; PMID 15324660]; YWHAQ [HPRD, SPIKE; PMID 15324660]; YWHAZ [DOMINO, SPIKE; PMID 15324660]

Intercellular roles and location: intracellular